One subsystem of iRC1080, a genome-scale metabolic model of Chlamydomonas reinhardtii: 32 reactions and 22 genes.

1. 2-Phosphoglycolate transport via passive diffusion, glyoxysomal
   2-Phosphoglycolate [peroxisome/glyoxysome] <-> 2-Phosphoglycolate [cytosol]

2. 3-Phospho-D-glycerate transport, glycosome to cytosol
   3-Phospho-D-glycerate [peroxisome/glyoxysome] <-> 3-Phospho-D-glycerate [cytosol]

3. Acetyl-CoA:CoA antiporter, glyoxysomal
   Acetyl-CoA [cytosol] + Coenzyme A [peroxisome/glyoxysome] <-> Acetyl-CoA [peroxisome/glyoxysome] + Coenzyme A [cytosol]
   Genes: CRv4_Au5_s7_g14228_t1

4. Asparagine/H+ symporter, glyoxysomal
   L-Asparagine [cytosol] + H+ [cytosol] <-> L-Asparagine [peroxisome/glyoxysome] + 2 H+ [peroxisome/glyoxysome]
   Genes: CRv4_Au5_s3_g10521_t1

5. Amino acid transporter (asp-L), glyoxysomal
   L-Aspartate [peroxisome/glyoxysome] + H+ [peroxisome/glyoxysome] <-> L-Aspartate [cytosol] + H+ [cytosol]
   Genes: CRv4_Au5_s6_g12686_t1

6. Citrate transport, glyoxysome
   Citrate [cytosol] <-> Citrate [peroxisome/glyoxysome]

7. CO2 peroxisomal transport
   CO2 [cytosol] <-> CO2 [peroxisome/glyoxysome]

8. CoA transport, glyxosyome
   Coenzyme A [cytosol] + H+ [cytosol] <-> Coenzyme A [peroxisome/glyoxysome] + H+ [peroxisome/glyoxysome]

9. Fatty acyl-CoA peroxisomal transport via ABC system (16:0)
   ATP [cytosol] + H2O [cytosol] + Palmitoyl-CoA (n-C16:0CoA) [cytosol] -> ADP [cytosol] + H+ [cytosol] + Phosphate [cytosol] + Palmitoyl-CoA (n-C16:0CoA) [peroxisome/glyoxysome]
   Genes: CRv4_Au5_s15_g5813_t1

10. Fatty acyl-CoA peroxisomal transport via ABC system (4:0)
   ATP [cytosol] + Butanoyl-CoA [peroxisome/glyoxysome] + H2O [cytosol] -> ADP [cytosol] + Butanoyl-CoA [cytosol] + H+ [cytosol] + Phosphate [cytosol]

11. Formate transport out via proton symport, glyoxysomal
   Formate [peroxisome/glyoxysome] + H+ [peroxisome/glyoxysome] -> Formate [cytosol] + H+ [cytosol]
   Genes: CRv4_Au5_s1_g1213_t1 or CRv4_Au5_s3_g11354_t1 or CRv4_Au5_s7_g14150_t1

12. Glyoxylate transport  peroxisomal
   Glyoxylate [cytosol] <-> Glyoxylate [peroxisome/glyoxysome]

13. H2O transport  peroxisomal
   H2O [cytosol] <-> H2O [peroxisome/glyoxysome]
   Genes: CRv4_Au5_s12_g4049_t1 or CRv4_Au5_s17_g7269_t1

14. NADH transport, glyoxysome
   H+ [cytosol] + Nicotinamide adenine dinucleotide - reduced [cytosol] <-> H+ [peroxisome/glyoxysome] + Nicotinamide adenine dinucleotide - reduced [peroxisome/glyoxysome]

15. Nad transport, glycosomal
   Nicotinamide adenine dinucleotide [peroxisome/glyoxysome] <-> Nicotinamide adenine dinucleotide [cytosol]

16. Ammonia peroxisomal transport
   Ammonium [cytosol] <-> Ammonium [peroxisome/glyoxysome]
   Genes: CRv4_Au5_s13_g4462_t1 or CRv4_Au5_s2_g9021_t1 or CRv4_Au5_s3_g10341_t1 or CRv4_Au5_s7_g14544_t1 or CRv4_Au5_s9_g15486_t1

17. O2 transport glycosome
   O2 [cytosol] <-> O2 [peroxisome/glyoxysome]

18. Phosphate peroxisomal transport via proton symport
   H+ [cytosol] + Phosphate [cytosol] <-> H+ [peroxisome/glyoxysome] + Phosphate [peroxisome/glyoxysome]
   Genes: CRv4_Au5_s16_g6787_t1 or CRv4_Au5_s16_g6789_t1 or CRv4_Au5_s2_g8307_t1 or CRv4_Au5_s2_g9694_t1

19. 10-Formyltetrahydrofolate glyoxysomal transport via diffusion
   10-Formyltetrahydrofolate [cytosol] <-> 10-Formyltetrahydrofolate [peroxisome/glyoxysome]

20. Acetoacetate transport via diffusion, glyoxysome
   Acetoacetate [cytosol] <-> Acetoacetate [peroxisome/glyoxysome]

21. Acetaldehyde transport via diffusion, glyoxysome
   Acetaldehyde [peroxisome/glyoxysome] <-> Acetaldehyde [cytosol]

22. Neutral amino acid transporter (ala-L), glyoxysomal
   L-Alanine [cytosol] + Sodium [cytosol] <-> L-Alanine [peroxisome/glyoxysome] + Sodium [peroxisome/glyoxysome]
   Genes: CRv4_Au5_s2_g9042_t1

23. Amino acid transporter (ala-L), glyoxysomal
   L-Alanine [cytosol] + H+ [cytosol] <-> L-Alanine [peroxisome/glyoxysome] + H+ [peroxisome/glyoxysome]
   Genes: CRv4_Au5_s1_g1788_t1 or CRv4_Au5_s7_g14019_t1

24. Ethanol transport via diffusion, glyoxysome
   Ethanol [cytosol] <-> Ethanol [peroxisome/glyoxysome]

25. FADH2 transport, glyoxysome
   Flavin adenine dinucleotide reduced [cytosol] <-> Flavin adenine dinucleotide reduced [peroxisome/glyoxysome]

26. FAD transport by free diffusion, glyoxysome
   Flavin adenine dinucleotide oxidized [cytosol] <-> Flavin adenine dinucleotide oxidized [peroxisome/glyoxysome]

27. Glycolate transport, glyoxysome
   Glycolate [cytosol] <-> Glycolate [peroxisome/glyoxysome]

28. Amino acid transporter (gly), glyoxysomal
   Glycine [cytosol] + H+ [cytosol] <-> Glycine [peroxisome/glyoxysome] + H+ [peroxisome/glyoxysome]
   Genes: CRv4_Au5_s1_g1788_t1 or CRv4_Au5_s7_g14019_t1

29. Hydrogen peroxide transport via diffusion, glyoxysome
   Hydrogen peroxide [cytosol] <-> Hydrogen peroxide [peroxisome/glyoxysome]

30. 5,10-Methenyltetrahydrofolate uptake carrier, glyoxysome
   5,10-Methenyltetrahydrofolate [cytosol] <-> H+ [peroxisome/glyoxysome] + 5,10-Methenyltetrahydrofolate [peroxisome/glyoxysome]
   Genes: CRv4_Au5_s1_g1126_t1

31. NADPH transport, glyoxysome
   Nicotinamide adenine dinucleotide phosphate - reduced [cytosol] <-> Nicotinamide adenine dinucleotide phosphate - reduced [peroxisome/glyoxysome]

32. NADP transport, glyoxysome
   Nicotinamide adenine dinucleotide phosphate [peroxisome/glyoxysome] <-> Nicotinamide adenine dinucleotide phosphate [cytosol]

Subsystem: Transport, glyoxysome